Scube2
Organism: Mus musculus
Protein name: Signal peptide, CUB and EGF-like domain-containing protein 2

Ligands in cell-cell communication lists:
1. Shh (Sonic hedgehog protein): listed by LIANA mouse consensus